Reaction: 3'-Phosphopolynucleotide + H2O = a generic polynucleotide substrate + phosphate
Not balanced or not checked.
Compounds:
- 3'-Phosphopolynucleotide (MNXM39835; keggC:C03463), C15H26O19P3*3, charge 0, SMILES [*][C@@H]1O[C@H](COP(=O)(O)O[C@H]2[C@@H](O)[C@H]([*])O[C@@H]2COP(=O)(O)O[C@H]2[C@@H](O)[C@H]([*])O[C@@H]2CO)[C@@H](OP(=O)(O)O)[C@H]1O
- H2O (WATER; mnx:WATER), H2O, charge 0, SMILES [H]O[H]
- a generic polynucleotide substrate (MNXM95609; metacycM:Polynucleotide-Holder)
- phosphate (MNXM9; chebi:43474), HO4P, charge -2, SMILES [H]OP(=O)([O-])[O-]

The same reaction in each source database:
- ModelSEED: H2O + 3-Phosphopolynucleotides = Phosphate + Polynucleotide-Holder

Names: polynucleotide 3'-phosphatase; 2'(3')-polynucleotidase; 5'-polynucleotidekinase 3'-phosphatase; DNA 3'-phosphatase; POLYNUCLEOTIDE-3-PHOSPHATASE-RXN.c; deoxyribonucleate 3'-phosphatase; polynucleotide 3'-phosphohydrolase
EC numbers: 3.1.3.32 (polynucleotide 3'-phosphatase)
Source identifiers: ModelSEED rxn20601
MetaNetX MNXR196522
